# Targets of SDS3

Organism: Saccharomyces cerevisiae S288C
Source: Saccharomyces Genome Database

Activated targets (2):
- CTT1 (YGR088W), catalase T: Northern assay, cellular response to heat
- ALD3 (YMR169C), aldehyde dehydrogenase (NAD(+)) ALD3: Northern assay, cellular response to heat

Repressed targets (1):
- NDT80 (YHR124W), transcription factor NDT80: meiotic cell cycle; mitotic cell cycle

Targets with both effects (2):
- IME2 (YJL106W), protein kinase IME2: meiotic cell cycle; mitotic cell cycle
- IME1 (YJR094C), transcription factor IME1: meiotic cell cycle; mitotic cell cycle

Regulator gene: YIL084C, Sds3p
